Organism: Chromohalobacter israelensis (strain ATCC BAA-138 / DSM 3043 / CIP 106854 / NCIMB 13768 / 1H11) (Chromohalobacter salexigens)

Sub-pathway: oxaloacetate from (S)-malate (quinone route)
Step 1 of 1: Probable malate:quinone oxidoreductase, gene mqo (Csal_2579), UniProt Q1QUD2, EC 1.1.5.4
  (S)-malate + a quinone = a quinol + oxaloacetate [RHEA:46012]
  Cofactors: FAD
  Evidence for the pathway: by sequence model

Pathway: tricarboxylic acid cycle (carbohydrate metabolism) in Chromohalobacter israelensis (strain ATCC BAA-138 / DSM 3043 / CIP 106854 / NCIMB 13768 / 1H11) (Chromohalobacter salexigens).
